Imam2011_RhodobacterSphaeroides_MetabolicNetwork (BioModels MODEL1106220000): Photosynthesis proteins
Organism: Cereibacter sphaeroides
1 reaction and 9 genes.

1. LHI-RC-LHII (RXN0620)
   2 Photon + Ubiquinone + 2 Ferrocytochromec + 2 H ⇌ Ubiquinol + 2 Ferricytochromec  (cytosol)
   Genes: (RSP_0258 and RSP_6108) and (RSP_0257 and RSP_0256 and RSP_0255) and (RSP_6158 and RSP_6256 and RSP_0314 and RSP_1556)

Genes: RSP_0258, RSP_6108, RSP_0257, RSP_0256, RSP_0255, RSP_6158, RSP_6256, RSP_0314, RSP_1556